Organism: Drosophila melanogaster
Source: DroID transcription factor to gene interactions

Targets from REDfly-18-JAN-11 (1):
Cp15

Transcription factor: Cf2 (Chorion factor 2)
